# T-box protein 20
KEGG ortholog K10185
Symbol: TBX20

## Diseases
* Atrial septal defect (H00546)

## Functional classification
* KEGG Orthology (KO) > Brite Hierarchies > Protein families: genetic information processing > Transcription factors
* Transcription factors > Eukaryotic type > Other transcription factors > T-box

## Genes in model organisms
* Homo sapiens (human): TBX20
* Mus musculus (house mouse): Tbx20
* Caenorhabditis elegans (nematode): mab-9
* Rattus norvegicus (rat): Tbx20
* Danio rerio (zebrafish): tbx20

## References
* Sakabe NJ et al. Dual transcriptional activator and repressor roles of TBX20 regulate adult cardiac structure and function. Hum Mol Genet 21:2194-204 (2012) doi:10.1093/hmg/dds034
